A compound

[Properties]
* Formula: C100H166N12O28P2
* Exact mass: 2045.1410
* Mol weight: 2046.40

[Reactions]
* 2 Glycyl-tRNA(Gly) + Undecaprenyl-diphospho-N-acetylmuramoyl-(N-acetylglucosamine)-L-alanyl-D-isoglutaminyl-L-lysyl-(glycyl)-D-alanyl-D-alanine <=> 2 tRNA(Gly) + this compound (R08777, EC 2.3.2.17)
* 2 Glycyl-tRNA(Gly) + this compound <=> 2 tRNA(Gly) + Undecaprenyl-diphospho-N-acetylmuramoyl-(N-acetylglucosamine)-L-alanyl-D-isoglutaminyl-L-lysyl-(glycyl)5-D-alanyl-D-alanine (R08778, EC 2.3.2.18)

[Pathways]
* Peptidoglycan biosynthesis (map00550)
* Metabolic pathways (map01100)

[Classification]
* Lipids > PR  Prenol lipids > PR03 Polyprenols > PR0303 Bactoprenol diphosphates

This compound is Undecaprenyl-diphospho-N-acetylmuramoyl-(N-acetylglucosamine)-L-alanyl-D-isoglutaminyl-L-lysyl-(glycyl)3-D-alanyl-D-alanine.
KEGG compound C17542
Also called: Und-PP-MurNAc-(GlcNAc)-L-Ala-D-isoglutaminyl-L-Lys-(Gly)3-D-Ala-D-Ala

[Cross-references]
* PubChem: 96023887
* ChEBI: 62231
